iECOK1_1307: Methylglyoxal Metabolism
Organism: Escherichia coli IHE3034
9 reactions and 8 genes.

1. Aminoacetone:oxygen oxidoreductase(deaminating)(flavin-containing), EC 1.4.3.4, 1.4.3.21, 1.4.3.6
   Aminoacetone + H2O + O2 => Hydrogen peroxide + Methylglyoxal + Ammonium  (cytosol)

2. Aldose reductase (methylglyoxal), EC 1.1.1.-
   H+ + Methylglyoxal + NADPH => Acetol cytosol + NADP+  (cytosol)
   Genes: dkgA or dkgB or ECOK1_1900 or ECOK1_3419

3. Glyoxalase III, EC 4.2.1.130
   H2O + Methylglyoxal => H+ + D-Lactate  (cytosol)

4. D-Lactaldehyde:NAD+ 1-oxidoreductase, EC 1.1.1.79, 1.1.1.78
   H+ + Methylglyoxal + NADH => D-Lactaldehyde + NAD+  (cytosol)
   Genes: gldA

5. Lacaldehyde reductase (R-propane-1,2-diol forming), EC 1.1.1.77
   H+ + D-Lactaldehyde + NADH <=> (R)-Propane-1,2-diol + NAD+  (cytosol)

6. L-Lactaldehyde:NADP+ 1-oxidoreductase, EC 1.1.1.283, 1.2.1.49
   H+ + Methylglyoxal + NADPH => L-Lactaldehyde + NADP+  (cytosol)

7. Lactoylglutathione lyase, EC 4.4.1.5
   Reduced glutathione + Methylglyoxal => (R)-S-Lactoylglutathione  (cytosol)
   Genes: gloA

8. Hydroxyacylglutathione hydrolase, EC 3.1.2.6
   H2O + (R)-S-Lactoylglutathione => Reduced glutathione + H+ + D-Lactate  (cytosol)
   Genes: gloB

9. Methylglyoxal synthase, EC 4.2.3.3
   Dihydroxyacetone phosphate => Methylglyoxal + Phosphate  (cytosol)
   Genes: mgsA

Genes: dkgA, dkgB, ECOK1_1900, ECOK1_3419, gloB, gldA, gloA, mgsA